Curated chemical-gene interactions, Comparative Toxicogenomics Database
Organism: Mus musculus

Effects on cell and tissue processes:
- the compound promotes the reaction [[[Dexamethasone co-treated with 1-Methyl-3-isobutylxanthine co-treated with INS1 protein] affects cellular lipid metabolic process] which results in increased abundance of Lipids], in Skull, Bone Marrow, Stromal Cells, Cell Line (PMID 34323617)

Compound: protectin D1 (MeSH C487679)
